Organism: Homo sapiens

Regulation collected from pathway and interaction resources:
1. E2F4 (Transcription factor E2F4) regulates transcription of [this gene product] [HTRIdb; PMID 17531812]

Intercellular roles and location: transmembrane

Target: CFAP337
Identifier: Q8IV35
Protein name: Cilia- and flagella-associated protein 337